Transcription factor: AIRE (autoimmune regulator)
Organism: Homo sapiens
Source: CollecTRI
Content: signed transcription factor to target gene interactions collected from curated and text-mined resources

Activated targets (6):
- CYP2A13 (cytochrome P450 family 2 subfamily A member 13): GEREDB; PMID 16806803
- FOS (Fos proto-oncogene, AP-1 transcription factor subunit): ExTRI, NTNU curated; PMID 11026560
- RAC1 (Rac family small GTPase 1): GEREDB; PMID 20407862
- TG (thyroglobulin): ExTRI, GEREDB; PMID 15492124, 19264867
- TLR3 (toll like receptor 3): ExTRI, NTNU curated; PMID 21628060
- TSHR (thyroid stimulating hormone receptor): GEREDB; PMID 19264867

Repressed targets (1):
- ICA1 (islet cell autoantigen 1): ExTRI, SIGNOR; PMID 22447927

Targets with no sign in the literature, counted as activated by default (17):
- AIRE (autoimmune regulator): ExTRI; PMID 21913832
- BMP2 (bone morphogenetic protein 2): ExTRI; PMID 23850677
- CD28 (CD28 molecule): ExTRI; PMID 21746930
- CHRNA1 (cholinergic receptor nicotinic alpha 1 subunit): TRRUST; PMID 17687331
- COL2A1 (collagen type II alpha 1 chain): GEREDB; PMID 19479827
- CREBBP (CREB binding lysine acetyltransferase): ExTRI; PMID 10748110
- CSTB (cystatin B): ExTRI; PMID 18083234
- CXCL8 (C-X-C motif chemokine ligand 8): ExTRI; PMID 9761780
- F11 (coagulation factor XI): ExTRI; PMID 22203960, 22883565
- IFNB1 (interferon beta 1): GEREDB; PMID 11274163
- IL2RA (interleukin 2 receptor subunit alpha): ExTRI; PMID 21913832
- INS (insulin): ExTRI; PMID 16552513, 18083234, 21505196, 22310661, 23911422
- MUC6 (mucin 6, oligomeric mucus/gel-forming (gene/pseudogene)): ExTRI; PMID 17360567
- NFKBIA (NFKB inhibitor alpha): ExTRI; PMID 9761780
- PIAS1 (protein inhibitor of activated STAT 1): ExTRI; PMID 18083234
- TLR8 (toll like receptor 8): ExTRI; PMID 21628060
- TSPOAP1 (TSPO associated protein 1): ExTRI; PMID 21913832
